# MPS1

Organism: Saccharomyces cerevisiae S288C
Source: Gene Ontology annotations (SGD)

Targets (10):
- MAD1 (S000003054), coiled-coil domain-containing protein MAD1: target of protein kinase activity, direct assay, PMID 8688079
- SPC110 (S000002764), Spc110p: target of protein serine/threonine kinase activity, direct assay, PMID 11278681
- CNN1 (P43618), centromere-binding protein CNN1: target of protein serine/threonine kinase activity, direct assay, PMID 22561345
- ASK1 (S000001535), Ask1p: target of protein serine/threonine kinase activity, direct assay, PMID 25382489
- SPC34 (S000001745), Spc34p: target of protein serine/threonine kinase activity, direct assay, PMID 25382489
- DAD1 (S000002423), Dad1p: target of protein serine/threonine kinase activity, direct assay, PMID 25382489
- SPC19 (S000002609), Spc19p: target of protein serine/threonine kinase activity, direct assay, PMID 25382489
- DUO1 (S000003029), Duo1p: target of protein serine/threonine kinase activity, direct assay, PMID 25382489
- DAM1 (S000003345), Dam1p: target of protein serine/threonine kinase activity, direct assay, PMID 25382489
- STU1 (S000000130), Stu1p: target of protein serine/threonine kinase activity, direct assay, during or as part of centromere clustering, PMID 42461244

Regulator gene: S000002186, serine/threonine/tyrosine protein kinase MPS1
